Oxidoreductase tpcJ (gene TPCJ, UniProt Q4WQY8, HMDBP12605); also called Trypacidin synthesis protein J

Organism: Aspergillus fumigatus Af293
EC: 1.-.-.-
Specific function: Oxidoreductase; part of the gene cluster that mediates the biosynthesis of trypacidin, a mycotoxin with antiprotozoal activity and that plays a role in the infection process (PubMed:26278536, PubMed:26242966). The pathway begins with the synthesis of atrochrysone thioester by the polyketide synthase (PKS) tpcC (PubMed:26242966). The atrochrysone carboxyl ACP thioesterase tpcB then breaks the thioester bond and releases the atrochrysone carboxylic acid from tpcC (PubMed:26242966). The decarboxylase tpcK converts atrochrysone carboxylic acid to atrochrysone which is further reduced into emodin anthrone (PubMed:26242966). The next step is performed by the emodin anthrone oxygenase tpcL that catalyzes the oxidation of emodinanthrone to emodin (PubMed:26242966). Emodin O-methyltransferase encoded by tpcA catalyzes methylation of the 8-hydroxy group of emodin to form questin (PubMed:26242966). Ring cleavage of questin by questin oxidase tpcI leads to desmethylsulochrin via several intermediates including questin epoxide (By similarity). Another methylation step catalyzed by tpcM leads to the formation of sulochrin which is further converted to monomethylsulfochrin by tpcH. Finally, the tpcJ catalyzes the conversion of monomethylsulfochrin to trypacidin (PubMed:26242966). Trypacidin is toxic for human pulmonary and bronchial epithelial cells by initiating the intracellular formation of nitric oxide (NO) and hydrogen peroxide (H(2)O(2)), thus triggering host necrotic cell death (PubMed:22319557). The trypacidin pathway is also able to produce endocrocin via a distinct route from the endocrocin Enc pathway (PubMed:26242966).
Domains: Cu-oxidase (PF00394), Cu-oxidase_2 (PF07731), Cu-oxidase_3 (PF07732)

Associated metabolites:
Anthrone

Gene Ontology:
Biological process: secondary metabolite biosynthetic process
Molecular function: copper ion binding; oxidoreductase activity

References:
PMID 16372009, PMID 22319557, PMID 26278536, PMID 26242966